MYL12A (Homo sapiens): relations recorded in PhosphoSitePlus

MYL12A has its phosphorylation controlled by EGFR [PMID 21253578, 21552520, 25814448, 32502416]; MYLK3 [PMID 7836446, 8530442, 9651368, 9786863, 10944522, 11062269 and 52 more]; RPS6KA3 [PMID 7836446, 8530442, 9651368, 9786863, 10944522, 11062269 and 49 more].